Organism: Hyphomicrobium methylovorum

Sub-pathway: (S)-malate from isocitrate
Step 1 of 2: Isocitrate lyase, gene aceA, UniProt O50078, EC 4.1.3.1
  D-threo-isocitrate = glyoxylate + succinate [RHEA:13245] PMID:9395332
  Cofactors: Mg(2+)
  Regulation: In the presence of magnesium, inhibited by oxalate, potassium cyanide, manganese, silver, cadmium and to a lesser extent by succinate, glycolate, iodoacetamide, DL-penicillamine, aluminum, sodium, potassium, lithium and strontium.
  Function: Involved in the metabolic adaptation in response to environmental changes. Catalyzes the reversible formation of succinate and glyoxylate from isocitrate, a key step of the glyoxylate cycle, which operates as an anaplerotic route for replenishing the tricarboxylic acid cycle during growth on fatty acid substrates. May be involved in the assimilation of one-carbon compounds via the isocitrate lyase-positive serine pathway.
  Evidence for the pathway: curator inference (PMID:9395332)

Pathway: glyoxylate cycle (carbohydrate metabolism) in Hyphomicrobium methylovorum.
